Alpha-ribazole biosynthesis in Fusobacterium nucleatum subsp. nucleatum (strain ATCC 25586 / DSM 15643 / BCRC 10681 / CIP 101130 / JCM 8532 / KCTC 2640 / LMG 13131 / VPI 4355)

Class: Nucleoside biosynthesis

Sub-pathway: alpha-ribazole from 5,6-dimethylbenzimidazole
Step 1 of 2: Nicotinate-nucleotide--dimethylbenzimidazole phosphoribosyltransferase, gene cobT (FN0910), UniProt Q8RF14, EC 2.4.2.21
  5,6-dimethylbenzimidazole + nicotinate beta-D-ribonucleotide = alpha-ribazole 5'-phosphate + nicotinate + H(+) [RHEA:11196]
  Evidence for the pathway: by sequence model
